Glycan: (GalNAc)1 (GlcNAc)3 (Man)4 (S)1 (Asn)1
KEGG glycan G04562

Properties:
  Mass: 1541.4 (Asn)
  Composition: (GalNAc)1 (GlcNAc)3 (Man)4 (S)1 (Asn)1

Cross-references:
  CCSD
  GlyTouCan: G56364PT
  JCGGDB: JCGG-STR011042
